# UBR2
Type: protein
Organism: Homo sapiens
Identifier: Q8IWV8
Protein name: E3 ubiquitin-protein ligase UBR2

Targets:
1. UBR2 up-regulates RECQL4 by binding. PMID 15317757
2. UBR2 down-regulates the quantity of DSN1 by ubiquitination. PMID 23408894